# hsa-miR-3200-5p

Organism: Homo sapiens
Source: DIANA-TarBase

Experimentally supported targets (54):
ADGRE5, AKAP12, AKT3, ARL4C, ATF7IP, B4GALT6, BAZ2A, CCND2, CCPG1, CCT6A, CDC42BPB, CHD2, CLIP4, COPS5, COX15, CREB1, CWC27, DDX19A, EIF1AY, FHIP2A, FNIP1, FNIP2, GAD2, ID1, JPT1,
KAT6B, KCNH7, LONP2, NEDD4L, NLGN1, NMD3, PAFAH1B2, PIKFYVE, POLG2, PSMB2, RANBP2, RC3H2, RIC1, SAT1, SCG2, SETX, SMAD3, SND1, SRRD, STRBP, TAF10, TARBP2, TGOLN2, TMEM123, TNS2,
UNC80, XIAP, XPR1, ZFP36L1
